Drug: Pyrazinamide (JP19/USP/INN)
KEGG drug D00144

[Properties]
* Formula: C5H5N3O
* Exact mass: 123.0433
* Mol weight: 123.11

[Efficacy]
* Antibacterial (tuberculostatic)

[Diseases]
* Tuberculosis

[Class]
* Antibacterial
* DG01966  Antitubercular
* DG02009  Pyrazinamide derivative

[Classification]
* Anatomical Therapeutic Chemical (ATC) classification > J ANTIINFECTIVES FOR SYSTEMIC USE > J04 ANTIMYCOBACTERIALS > J04A DRUGS FOR TREATMENT OF TUBERCULOSIS > J04AK Other drugs for treatment of tuberculosis > J04AK01 Pyrazinamide
* USP drug classification > Antimycobacterials > Antituberculars > Pyrazinamide
* Therapeutic category of drugs in Japan > 6  Agents against pathologic organisms and parasites > 62  Chemotherapeutics > 622  Tuberculosis preparations > 6223  Pyrazinamides
* Drug groups > Antibacterial > DG01966  Antitubercular > DG02009  Pyrazinamide derivative
* Antimicrobials > Antibacterials > Bactericidal action > Pyrazinamide
* Antimicrobials abbreviations > Antibacterials > Bactericidal action > Pyrazinamide
* Drugs listed in the Japanese Pharmacopoeia > Chemicals
* Prodrugs [br08324.html]

[Comment]
* Pyrazinamide derivative
* Active form of prodrug: Pyrazinoic acid (POA)
* Same as: C01956
* Therapeutic category: 6223
* ATC code: J04AK01
* Product: D00144<JP/US>

[Cross-references]
* CAS: 98-96-4
* PubChem: 7847212
* ChEBI: 45285
* PDB-CCD: PZA[PDBj]
* LigandBox: D00144
* NIKKAJI: J3.990J
